MIBiG BGC0001037: pseurotin, azaspirene

Organism: Aspergillus fumigatus Af293 (NCBI taxon 330879)
Biosynthetic class: NRPS, Type I (release by reductive release); PKS, Iterative type I
Locus: CM000176.1, positions 115218-134016. Evidence linking the locus to the compound: Knock-out studies; Enzymatic assays; Heterologous expression
Annotation: completeness complete, quality questionable.

Compounds
- pseurotin: C22H25NO8, 431.1580 Da; SMILES CC\C=C/[C@H](O)[C@H](O)C1=C(C)C(=O)[C@@]2(O1)C(O)[C@](NC2=O)(OC)C(=O)C1=CC=CC=C1; bioactivity: inhibitor; database ids npatlas:NPA03544, pubchem:9845622
- azaspirene: C21H23NO5, 369.1576 Da; SMILES CC\C=C\C=C\C1=C(C)C(=O)[C@@]2(O1)[C@@H](O)[C@](O)(CC1=CC=CC=C1)NC2=O; bioactivity: inhibitor; database ids npatlas:NPA06799

Genes, in cluster order
- psoB (AFUA_8G00530, EAL85114.1; 445 aa, - strand): alpha/beta hydrolase. role: tailoring (shown by knock-out; other in vivo study; activity assay); domains PF00561, Abhydrolase_6
- psoA (AFUA_8G00540, EAL85113.2; 4007 aa, + strand): hybrid PKS-NRPS enzyme. role: scaffold biosynthesis (shown by knock-out; other in vivo study; activity assay); domain order PKS_KS(Iterative-KS) - PKS_AT - PKS_DH - PKS_KR - PKS_PP - Condensation_LCL - AMP-binding - PCP - TD
- psoC (AFUA_8G00550, EAL85112.1; 271 aa, - strand): methyltransferase
- psoD (AFUA_8G00560, EAL85111.2; 518 aa, + strand): cytochrome P450 oxidoreductase. predicted role: biosynthetic, additional; domains p450; EC 1.14.-.-
- AFUA_8G00570 (EAL85110.1; 385 aa, - strand): alpha/beta hydrolase, putative. predicted role: biosynthetic, additional; domains Abhydrolase_6, PF00561

Assembly line
Module 1 on psoA (PKS modular): ketosynthase - acyltransferase - dehydratase - ketoreductase - ACP. iterative
Module 2 on psoA (NRPS type1): condensation - adenylation selecting phenylalanine [Structure-based inference; Homology]

References: PMID 25494235, PMID 24939566, PMID 24082142, PMID 19179074, PMID 17722120, PMID 18637013